MNXR203888: reaction in the MetaNetX namespace

Reaction: a 2-demethylmenaquinone [side 1] = a 2-demethylmenaquinone [side 2]
Mass and charge balanced. Transport between compartments.

The same reaction in each source database:
- VMH 2DMMQ8tex: 2-Demethylmenaquinone 8 [extracellular] => 2-Demethylmenaquinone 8 [periplasm]
